Organism: Homo sapiens

Receptors in cell-cell communication lists:
FGFR1-4: listed by Kirouac 2010

Ligand: fibroblast growth factor 12 (FGF12)